Organism: Homo sapiens

Complexes listed under this subunit:
[this subunit] x5 [PDB; PDB:7zir]

Subunit: HNRNPDL